RIPK2 inhibitor 5
Type: synthetic organic

Targets:
receptor interacting serine/threonine kinase 2 [Ripk2] (inhibitor, inhibition; pIC50 8.7; rat; PMID 31265286)
receptor interacting serine/threonine kinase 2 [RIPK2] (inhibitor, inhibition, selective; pIC50 8.3; human; PMID 31265286)